DDT
Anopheles funestus, Comparative Toxicogenomics Database, MeSH D003634

Interactions in context:
- GSTE2 protein affects the susceptibility to DDT (PMID 22110757)
- GSTE2 protein mutant form results in increased metabolism of and results in decreased susceptibility to DDT (PMID 24565444)
